Reaction: 2 Fe2+ + Oxygen + 4 H2O <=> 2 Iron(III) oxide-hydroxide + 4 H+ + Hydrogen peroxide
KEGG reaction R13251

## Equation
2 Fe2+ + Oxygen + 4 H2O <=> 2 Iron(III) oxide-hydroxide + 4 H+ + Hydrogen peroxide

## Compounds
H2O (C00001, H2O)
Oxygen (C00007, O2)
Hydrogen peroxide (C00027, H2O2)
H+ (C00080, H)
Fe2+ (C14818, Fe)
Iron(III) oxide-hydroxide (C22881, FeHO2)

## Enzymes
bacterial non-heme ferritin (EC 1.16.3.2)

## Comment
the first step of two-step reaction (see R13250, R13251+R13252)
